Pathway figure: Pathogenic mechanisms linking hypothyroidism to hepatic steatosis and fibrosis progression
Paper: Mechanisms and Prognostic Assessment Value of Thyroid Hormone in Liver Failure. Hong Zhou, et al. J Clin Transl Hepatol. 2026 May 28;14(5). PMC13247710, F3
Text mining of the figure suggests these Homo sapiens genes: CAMP

Caption: The schematic illustrates the dual impact of hypothyroidism, characterized by low T3 and elevated TSH levels, on hepatocyte function. (Left Pathway) Reduced T3 availability results in the inactivity of TRβ. This leads to the suppression of PPARα signaling and impaired LDL receptor-mediated clearance, alongside dysregulation of SREBPs, collectively promoting hepatic lipid accumulation. Red crosses indicate blocked physiological pathways. (Right Pathway) Concurrently, elevated circulating TSH binds to the TSHR on hepatocytes, activating the cAMP signaling cascade. This stimulates glucose metabolism but leads to mitochondrial dysfunction and increased ROS production. (Outcome) The convergence of these pathways results in hyperlipidemia, cellular damage, and oxidative stress, ultimately driving the progression to hepatic fibrosis. The upward arrows (↑) denote an increase, elevation, or progression of the respective biomarkers and pathological conditions, while the downward arrow (↓) denotes a decrease. T3, triiodothyronine; TSH, thyroid-stimulating hormone; TRβ, thyroid hormone receptor beta; PPARα, peroxisome proliferator-activated receptor alpha; LDL, low-density lipoprotein; SREBPs, sterol regulatory element-binding proteins; TSHR, thyroid-stimulating hormone receptor; cAMP, cyclic adenosine monophosphate; ROS, reactive oxygen species
